The Membrane Trafficking Yip (Yip) Family (TC 9.B.135)
======================================================

Transporter Classification Database family. Class 9: Incompletely Characterized Transport Systems; subclass 9.B: Putative transport proteins. Superfamily: YIP Superfamily.

The YIP1 family of proteins are small membrane proteins with 5 putative TMSs with roles in membrane trafficking from the ER to the golgi. In yeast they participate in vesicle biogenesis and mediate the association of Rab proteins with membranes. Yeast YIP1 is an essential gene and can be fully complemented by a human counterpart, suggesting that the essential function of Yip1p is evolutionarily conserved (Chen and Collins, 2005). Prokaryotic homologues are found in family 9.B.29, and families 9.B.29 and 9.B.135 may comprise a superfamily.

Human YIPF3 and YIPF4 are localized to the cis-Golgi. YIPF3 is synthesized in the ER as a N-glycosylated form (40 kDa), is then O-glycosylated in the Golgi and finally is cleaved at its C-terminal luminal domain. YIPF3 and YIPF4 form a complex in the Golgi apparatus. The knockdown of YIPF3 or YIPF4 in HeLa cells induced fragmentation of the Golgi apparatus (Tanimoto et al., 2011). Mutation of Yip1 domain family, member 6 (Yipf6), induces spontaneous intestinal inflammation in mice (Brandl et al., 2012). YIPF proteins primarily localise to the Golgi complex and can be grouped into trans-Golgi-localising YIPFs (YIPF1 and YIPF2) and cis-Golgi-localising YIPFs (YIPF3, YIPF4 and YIPF5), with YIPF6 and YIPF7 showing a broader profile being distributed throughout the Golgi stack (Kranjc et al. 2017). YIPF proteins have a long soluble N-terminal region, which is orientated towards the cytosol, followed by 5 closely stacked TMSs, and a C terminus, orientated towards the lumen of the Golgi. A number of specific morphological changes to this organelle on their depletion (Kranjc et al. 2017). Transcriptional regulation analysis of porcine Yip1 domain family member 3 genehas been reported (Ni et al. 2020).

S. cerevisiae contains four YIPFs: Yip1p, Yif1p, Yip4p, and Yip5p. Yip1p and Yif1p bind to each other and play a role in budding of transport vesicles and/or fusion of vesicles to target membranes. Human cells have nine family members that have overlapping functions. These YIPF proteins are divided into two sub-families: YIPFα/Yip1p and YIPFβ/Yif1p. A YIPFα molecule forms a complex with a specific partner YIPFβ molecule. A basic tetrameric complex is formed from two molecules of each partner YIPF protein, and this tetramer forms a higher order oligomer (Shaik et al. 2019). Three distinct YIPF protein complexes are formed from pairs of YIPFα and YIPFβ proteins. These are differently localized in either the early, middle, or late compartments of the Golgi apparatus and are recycled between adjacent compartments. Because a YIPF protein is predicted to have five TMSs, a YIPF tetramer complex is predicted to have 20 TMSs. This high number of TMSs suggests that YIPF complexes function as channels, transporters, or transmembrane receptors (Shaik et al. 2019).

The degradation of organelles by autophagy is essential for cellular homeostasis. The Golgi apparatus has been shown to be degraded by autophagy. Kitta et al. 2024 found that the five-pass transmembrane Golgi-resident proteins YIPF3 and YIPF4 constitute a Golgiphagy receptor. The interaction of this complex with LC3B, GABARAP, and GABARAPL1 is dependent on a LIR motif within YIPF3 and putative phosphorylation sites immediately upstream; the stability of the complex is governed by YIPF4. Expression of a YIPF3 protein containing a mutated LIR motif caused an elongated Golgi morphology, indicating the importance of Golgi turnover via selective autophagy (Kitta et al. 2024).